# pre-60S factor REI1
KEGG ortholog K14816
Symbol: REI1

Functional classification:
* KEGG Orthology (KO) > Brite Hierarchies > Protein families: genetic information processing > Ribosome biogenesis
* Ribosome biogenesis > Eukaryotic type > Pre-60S particles > Export and cytoplasmic maturation factors

Genes in model organisms:
* Homo sapiens (human): ZNF622
* Mus musculus (house mouse): Zfp622
* Drosophila melanogaster (fruit fly): CG6769
* Caenorhabditis elegans (nematode): znf-622
* Saccharomyces cerevisiae (budding yeast): REI1, REH1
* Arabidopsis thaliana (thale cress): FZF, AT4G31420
* Rattus norvegicus (rat): Zfp622, Zfp622l1
* Danio rerio (zebrafish): znf622
* Schizosaccharomyces pombe (fission yeast): rei1
* Oryza sativa japonica (Japanese rice): 4341920

References:
* Lo KY et al. Defining the pathway of cytoplasmic maturation of the 60S ribosomal subunit. Mol Cell 39:196-208 (2010) PMID:20670889
* Meyer AE et al. The cytosolic J-protein, Jjj1, and Rei1 function in the removal of the pre-60 S subunit factor Arx1. J Biol Chem 285:961-8 (2010) PMID:19901025
